Galc, galactosylceramidase (Mus musculus)
=========================================

Lipid-related gene in the LIPID MAPS Proteome Database (LMP002458). Gene ID 14420. UniProt P54818.

Synonyms: 2310068B06Rik; A930008M05Rik; AW212969; AW413532; Gacy; twi; twitcher
Alternate names: galactocerebrosidase; GALCERase; galactocerebroside beta-galactosidase; galactosylceramide beta-galactosidase
Map Location: 12 E 12 49.83 cM
EC Number: 3.2.1.46
Catalytic Activity: D-galactosyl-N-acylsphingosine + H(2)O = D- galactose + N-acylsphingosine. {ECO:0000269 PubMed:8769874}.
Disease: Note=Defects in Galc are the cause of the 'twitcher' phenotype; an autosomal recessive leukodystrophy similar to the human disease (Krabbe disease). This deficiency results in the insufficient catabolism of several galactolipids that are important in the production of normal myelin.
Function: Hydrolyzes the galactose ester bonds of galactosylceramide, galactosylsphingosine, lactosylceramide, and monogalactosyldiglyceride. Enzyme with very low activity responsible for the lysosomal catabolism of galactosylceramide, a major lipid in myelin, kidney and epithelial cells of small intestine and colon. {ECO:0000269 PubMed:8769874}.
Similarity: Belongs to the glycosyl hydrolase 59 family. {ECO:0000305}.
Subcellular Location: Lysosome {ECO:0000250}.
Tissue Specificity: Detected in brain and kidney. {ECO:0000269 PubMed:8769874}.
KEGG pathways: Lysosome; Metabolic pathways; Sphingolipid metabolism
Reactome pathways: Glycosphingolipid metabolism
GO function: galactosylceramidase activity (IDA)
GO process: carbohydrate metabolic process (IEA); galactosylceramide catabolic process (IMP)
GO component: lysosome (TAS); mitochondrion (IDA)
Domains: Glycoside hydrolase superfamily; Glycoside hydrolase, catalytic domain; Glycoside hydrolase, family 59